Pathway figure: JAK-STAT signaling pathway
Paper: JAK Inhibitors and Modulation of B Cell Immune Responses in Rheumatoid Arthritis. Rita A. Moura, et al. Front Med (Lausanne). 2020;7:607725. PMC7892604, F2
Candidate Homo sapiens genes, from OCR of the figure and alias matching: JAK1, JAK2, JAK3, TYK2, STAT1, STAT5A, STAT6, STAT2, STAT3, STAT4, STAT5B, CISH

Caption: JAK-STAT signaling pathway. When a ligand (usually a cytokine) binds to its receptor in a cell, it triggers the autophosphorylation of the receptor-associated Janus kinases (JAKs). Activated JAKs phosphorylate the intracellular tail of the receptor on critical tyrosine residues, which leads to the recruitment and binding of signal transducer and activator of transcription (STAT) proteins. STATs are phosphorylated by JAKs, which induces their dissociation from the receptor. STATs form homo- or heterodimers and translocate into the cell nucleus, where they bind to specific DNA regions and activate target gene expression. Negative regulators of the JAK-STAT signaling pathway include protein tyrosine phosphatases (PTPs), which remove phosphate groups from receptors, JAKs and STATs; protein inhibitor of activated STAT (PIAS), that prevent the DNA-binding activity of STATs; and suppressor of cytokine signaling proteins (SOCS), which inhibit the activity of JAKs. DNA, deoxyribonucleic acid; JAK, Janus kinase; P, phosphate; PIAS, protein inhibitor of activated STAT; PTP, protein tyrosine phosphatase; SOCS, suppressor of cytokine signaling proteins; STAT, signal transducer and activator of transcription.
